Pathway: heme O biosynthesis
Organism: Rhizorhabdus wittichii (strain DSM 6014 / CCUG 31198 / JCM 15750 / NBRC 105917 / EY 4224 / RW1) (Sphingomonas wittichii)

Class: Porphyrin-containing compound metabolism

Sub-pathway: heme O from protoheme
Step 1 of 1: Protoheme IX farnesyltransferase, gene ctaB (Swit_3877), UniProt A5VD56, EC 2.5.1.141
  heme b + (2E,6E)-farnesyl diphosphate + H2O = Fe(II)-heme o + diphosphate [RHEA:28070]
  Location: Cell inner membrane; Multi-pass membrane protein
  Evidence for the pathway: by sequence model
